Malonyl-CoA biosynthesis in Campylobacter jejuni subsp. jejuni serotype O:23/36 (strain 81-176)

Class: Lipid metabolism

Sub-pathway: malonyl-CoA from acetyl-CoA
Step 1 of 1: Acetyl-coenzyme A carboxylase carboxyl transferase subunit alpha, gene accA (CJJ81176_0470), UniProt A1VYG1, EC 2.1.3.15
  N(6)-carboxybiotinyl-L-lysyl-[protein] + acetyl-CoA = N(6)-biotinyl-L-lysyl-[protein] + malonyl-CoA [RHEA:54728]
  Location: Cytoplasm
  Function: Component of the acetyl coenzyme A carboxylase (ACC) complex. First, biotin carboxylase catalyzes the carboxylation of biotin on its carrier protein (BCCP) and then the CO(2) group is transferred by the carboxyltransferase to acetyl-CoA to form malonyl-CoA.
  Evidence for the pathway: by sequence model
